Target: MCM9
Organism: Homo sapiens
Identifier: Q9NXL9
Protein name: DNA helicase MCM9

Regulation collected from pathway and interaction resources:
- Transcription factors without a cited paper, each regulates transcription of MCM9: E2F1 [PAZAR, ReMap, RegNetwork, TRED, DoRothEA confidence A]
- Binding partners, no direction known: MCM8 [HINT, IntAct; PMID 26215093, 26300262, 33961781, 37309874, 37535404]; MLH1 [HINT, IntAct; PMID 26300262, 33961781]; MSH2 [ELM, HINT; PMID 26300262, 33961781, 34591612]; MSH6 [HINT, IntAct; PMID 26300262, 35271311]

Intercellular roles and location: intracellular